MNXR177029: RXN-7902.c

Reaction: Fatty-Acids (MNXM728578) + ACP (MNXM740696) = Acyl-[acyl-carrier protein] (MNXM729096) + H2O (WATER)
Not balanced or not checked.
Compounds:
- Fatty-Acids (MNXM728578; seedM:cpd27058), CHO2*, charge 0, SMILES [*]C(=O)O[H]
- ACP (MNXM740696; seedM:cpd11493)
- Acyl-[acyl-carrier protein] (MNXM729096; seedM:cpd11628)
- H2O (WATER; mnx:WATER), H2O, charge 0, SMILES [H]O[H]
EC numbers: 3.1.2.14 (oleoyl-[acyl-carrier-protein] hydrolase)

The same reaction in each source database:
- ModelSEED rxn24506 (RXN-7902.c): H2O + Acyl-[acyl-carrier protein] = ACP + Fatty-Acids
- ModelSEED rxn24507 (RXN-7902.d): H2O + Acyl-[acyl-carrier protein] = ACP + Fatty-Acids
- ModelSEED rxn38440 (RXN-7902.n): H2O + Acyl-[acyl-carrier protein] = ACP + Fatty-Acids
